Organism: Pseudomonas aeruginosa PAO1
Location: Cytoplasmic
General function: peptidoglycan catabolic process, regulation of beta-lactamase activity
Specific function: N-acetylmuramoyl-L-alanine amidase activity

Gene Ontology:
Component: Gram-negative-bacterium-type cell wall
Function: N-acetylmuramoyl-L-alanine amidase activity
Process: peptidoglycan catabolic process; regulation of beta-lactamase activity

Protein: AmpDh3 AmpDh3 (changed from conserved hypothetical protein) (ampDh3, PA0807)